inosine-5'-phosphate biosynthesis III

Organisms with evidence: Escherichia coli str. K-12 substr. MG1655, Homo sapiens, Saccharomyces cerevisiae, Methanocaldococcus jannaschii
Source: MetaCyc
The source copy stores no step order; order and directions below are inferred from shared metabolites.

Reactions in order:
1. 5-amino-1-(5-phospho-β-D-ribosyl)imidazole + ATP + hydrogencarbonate => 2 H+ + N5-carboxyaminoimidazole ribonucleotide + ADP + phosphate (EC 6.3.4.18; RXN0-742)
   enzyme: 5-(carboxyamino)imidazole ribonucleotide synthase [Escherichia coli], encoded by purK (b0522); located in cytosol
2. N5-carboxyaminoimidazole ribonucleotide => 5-amino-1-(5-phospho-D-ribosyl)imidazole-4-carboxylate (EC 5.4.99.18; RXN0-743)
   enzyme: N5-carboxyaminoimidazole ribonucleotide mutase [Escherichia coli], encoded by purE (b0523); inhibited by 4-nitro-5-aminoimidazole ribonucleotide; located in cytosol
3. ATP + 5-amino-1-(5-phospho-D-ribosyl)imidazole-4-carboxylate + L-aspartate => H+ + ADP + phosphate + 5'-phosphoribosyl-4-(N-succinocarboxamide)-5-aminoimidazole (EC 6.3.2.6; SAICARSYN-RXN)
   enzyme: phosphoribosylaminoimidazole-succinocarboxamide synthase [Homo sapiens], encoded by PAICS (P22234); located in cytoplasm
   enzyme: phosphoribosylaminoimidazole-succinocarboxamide synthase [Escherichia coli], encoded by purC (b2476); inhibited by maleate (competitive), IMP (competitive); located in cytosol
   enzyme: phosphoribosylamidoimidazole-succinocarboxamide synthetase [Saccharomyces cerevisiae], encoded by ade1 (YAR015W); cofactors: Mg2+; inhibited by CTP, 5-amino-1-(5-phospho-D-ribosyl)imidazole-4-carboxamide (competitive), UTP, 5-amino-1-(5-phospho-β-D-ribosyl)imidazole (competitive)
4. 5'-phosphoribosyl-4-(N-succinocarboxamide)-5-aminoimidazole => fumarate + 5-amino-1-(5-phospho-D-ribosyl)imidazole-4-carboxamide (EC 4.3.2.2; AICARSYN-RXN)
   enzyme: 5'-phosphoribosyl-4-(N-succinocarboxamide)-5-aminoimidazole lyase [Saccharomyces cerevisiae], encoded by ade13 (YLR359W)
   enzyme: 5'-phosphoribosyl-4-(N-succinocarboxamide)-5-aminoimidazole lyase [Escherichia coli], encoded by purB (b1131); located in cytosol
   enzyme: SAICAR lyase [Methanocaldococcus jannaschii], encoded by MJ0929
   enzyme: adenylosuccinate lyase [Homo sapiens], encoded by ADSL (P30566)
5. 5-amino-1-(5-phospho-D-ribosyl)imidazole-4-carboxamide + formate + ATP => 5-formamido-1-(5-phospho-D-ribosyl)-imidazole-4-carboxamide + ADP + phosphate (EC 6.3.4.23; RXN-10066)
   enzyme: 5-formaminoimidazole-4-carboxamide-1-β-D-ribofuranosyl 5'-monophosphate synthetase [Methanocaldococcus jannaschii], encoded by purP (MJ0136); cofactors: Mg2+; inhibited by ADP (competitive)
6. 5-formamido-1-(5-phospho-D-ribosyl)-imidazole-4-carboxamide <=> IMP + H2O (EC 3.5.4.10; IMPCYCLOHYDROLASE-RXN)
   enzyme: inosine monophosphate cyclohydrolase [Saccharomyces cerevisiae], encoded by ADE16 (YLR028C), ADE17 (YMR120C)
   enzyme: inosine monophosphate cyclohydrolase [Methanocaldococcus jannaschii], encoded by purO (MJ0626)
   enzyme: IMP cyclohydrolase [Escherichia coli], encoded by purH (b4006); located in cytosol
   enzyme: IMP cyclohydrolase [Homo sapiens], encoded by ATIC (OK/SW-cl.86)

Genes (15): purK, purE, PAICS, purC, ade1, ade13, purB, MJ0929, ADSL, purP, ADE16, purO, ADE17, purH, ATIC

Identifier: PWY-7234
Synonyms: IMP biosynthesis I
Pathway class: Inosine-5'-phosphate Biosynthesis
Expected taxonomic range: Archaea
Key reactions: 5-formaminoimidazole-4-carboxamide-1-beta-D-ribofuranosyl 5'-monophosphate synthetase
